MNXR177922: RXN66-310.c.metaexp.NADP_NADPH

Reaction: H(+) (MNXM1) + 4,4-dimethyl-5alpha-cholesta-8,24-dien-3beta-ol (MNXM37116) + O2 (MNXM735438) + NADPH (MNXM738702) = NADP(+) (MNXM5) + 4alpha-hydroxymethyl-4beta-methylzymosterol (MNXM738830) + H2O (WATER)
Mass and charge balanced.
Compounds:
- H(+) (MNXM1; mnx:PROTON), H, charge 1, SMILES [H+]
- 4,4-dimethyl-5alpha-cholesta-8,24-dien-3beta-ol (MNXM37116; chebi:18364), C29H48O, charge 0, SMILES CC(C)=CCC[C@@H](C)[C@H]1CC[C@H]2C3=C(CC[C@]12C)[C@@]1(C)CC[C@H](O)C(C)(C)[C@@H]1CC3
- O2 (MNXM735438; chebi:15379), O2, charge 0, SMILES O=O
- NADPH (MNXM738702; chebi:57783), C21H26N7O17P3, charge -4, SMILES NC(=O)C1=CN([C@@H]2O[C@H](COP(=O)([O-])OP(=O)([O-])OC[C@H]3O[C@@H](N4C=NC5=C4N=CN=C5N)[C@H](OP(=O)([O-])[O-])[C@@H]3O)[C@@H](O)[C@H]2O)C=CC1
- NADP(+) (MNXM5; chebi:58349), C21H25N7O17P3, charge -3, SMILES NC(=O)C1=CC=C[N+]([C@@H]2O[C@H](COP(=O)([O-])OP(=O)([O-])OC[C@H]3O[C@@H](N4C=NC5=C4N=CN=C5N)[C@H](OP(=O)([O-])[O-])[C@@H]3O)[C@@H](O)[C@H]2O)=C1
- 4alpha-hydroxymethyl-4beta-methylzymosterol (MNXM738830; chebi:87289), C29H48O2, charge 0, SMILES CC(C)=CCC[C@@H](C)[C@H]1CC[C@H]2C3=C(CC[C@]12C)[C@@]1(C)CC[C@H](O)[C@@](C)(CO)[C@@H]1CC3
- H2O (WATER; mnx:WATER), H2O, charge 0, SMILES [H]O[H]
EC numbers: 1.14.13.72 (Transferred entry: 1.14.18.9)

The same reaction in each source database:
- ModelSEED rxn26900 (RXN66-310.c.metaexp.NADP_NADPH): NADPH + O2 + H+ + 14-Demethyllanosterol = H2O + NADP + 4alpha-hydroxymethyl-4beta-methyl-5alpha-cholesta-8,24-dien-3beta-ol
- ModelSEED rxn37506 (RXN66-310.e.metaexp.NADP_NADPH): NADPH + O2 + H+ + 14-Demethyllanosterol = H2O + NADP + 4alpha-hydroxymethyl-4beta-methyl-5alpha-cholesta-8,24-dien-3beta-ol
- ModelSEED rxn37508 (RXN66-310.r.metaexp.NADP_NADPH): NADPH + O2 + H+ + 14-Demethyllanosterol = H2O + NADP + 4alpha-hydroxymethyl-4beta-methyl-5alpha-cholesta-8,24-dien-3beta-ol
